MKK4-ARRB2-ASK1 complex

Organism: Homo sapiens

Subunits
Beta-arrestin-2 (ARRB2, UniProt P32121). Functions in regulating agonist-mediated G-protein coupled receptor (GPCR) signaling by mediating both receptor desensitization and resensitization processes. During homologous desensitization, beta-arrestins bind to the GPRK-phosphorylated receptor and sterically preclude its coupling to the cognate G-protein; the binding appears to require additional receptor determinants exposed only in the active receptor conformation. The beta-arrestins target many receptors for internalization by acting as endocytic adapters (CLASPs, clathrin-associated sorting proteins) and recruiting the GPRCs to the adapter protein 2 complex 2 (AP-2) in clathrin-coated pits (CCPs). However, the extent of beta-arrestin involvement appears to vary significantly depending on the receptor, agonist and cell type. Internalized arrestin-receptor complexes traffic to intracellular endosomes, where they remain uncoupled from G-proteins. Two different modes of arrestin-mediated internalization occur. Class A receptors, like ADRB2, OPRM1, ENDRA, D1AR and ADRA1B dissociate from beta-arrestin at or near the plasma membrane and undergo rapid recycling. Class B receptors, like AVPR2, AGTR1, NTSR1, TRHR and TACR1 internalize as a complex with arrestin and traffic with it to endosomal vesicles, presumably as desensitized receptors, for extended periods of time. Receptor resensitization then requires that receptor-bound arrestin is removed so that the receptor can be dephosphorylated and returned to the plasma membrane. Mediates endocytosis of CCR7 following ligation of CCL19 but not CCL21. Involved in internalization of P2RY1, P2RY4, P2RY6 and P2RY11 and ATP-stimulated internalization of P2RY2. Involved in phosphorylation-dependent internalization of OPRD1 and subsequent recycling or degradation. Involved in ubiquitination of IGF1R. Beta-arrestins function as multivalent adapter proteins that can switch the GPCR from a G-protein signaling mode that transmits short-lived signals from the plasma membrane via small molecule second messengers and ion channels to a beta-arrestin signaling mode that transmits a distinct set of signals that are initiated as the receptor internalizes and transits the intracellular compartment. Acts as signaling scaffold for MAPK pathways such as MAPK1/3 (ERK1/2) and MAPK10 (JNK3). ERK1/2 and JNK3 activated by the beta-arrestin scaffold are largely excluded from the nucleus and confined to cytoplasmic locations such as endocytic vesicles, also called beta-arrestin signalosomes. Acts as signaling scaffold for the AKT1 pathway. GPCRs for which the beta-arrestin-mediated signaling relies on both ARRB1 and ARRB2 (codependent regulation) include ADRB2, F2RL1 and PTH1R. For some GPCRs the beta-arrestin-mediated signaling relies on either ARRB1 or ARRB2 and is inhibited by the other respective beta-arrestin form (reciprocal regulation). Increases ERK1/2 signaling in AGTR1- and AVPR2-mediated activation (reciprocal regulation). Involved in CCR7-mediated ERK1/2 signaling involving ligand CCL19. Is involved in type-1A angiotensin II receptor/AGTR1-mediated ERK activity. Is involved in type-1A angiotensin II receptor/AGTR1-mediated MAPK10 activity. Is involved in dopamine-stimulated AKT1 activity in the striatum by disrupting the association of AKT1 with its negative regulator PP2A. Involved in AGTR1-mediated chemotaxis. Appears to function as signaling scaffold involved in regulation of MIP-1-beta-stimulated CCR5-dependent chemotaxis. Involved in attenuation of NF-kappa-B-dependent transcription in response to GPCR or cytokine stimulation by interacting with and stabilizing CHUK. Suppresses UV-induced NF-kappa-B-dependent activation by interacting with CHUK. The function is promoted by stimulation of ADRB2 and dephosphorylation of ARRB2. Involved in p53/TP53-mediated apoptosis by regulating MDM2 and reducing the MDM2-mediated degradation of p53/TP53. May serve as nuclear messenger for GPCRs. Upon stimulation of OR1D2, may be involved in regulation of gene expression during the early processes of fertilization. Also involved in regulation of receptors other than GPCRs. Involved in endocytosis of TGFBR2 and TGFBR3 and down-regulates TGF-beta signaling such as NF-kappa-B activation. Involved in endocytosis of low-density lipoprotein receptor/LDLR. Involved in endocytosis of smoothened homolog/Smo, which also requires ADRBK1. Involved in endocytosis of SLC9A5. Involved in endocytosis of ENG and subsequent TGF-beta-mediated ERK activation and migration of epithelial cells. Involved in Toll-like receptor and IL-1 receptor signaling through the interaction with TRAF6 which prevents TRAF6 autoubiquitination and oligomerization required for activation of NF-kappa-B and JUN. Involved in insulin resistance by acting as insulin-induced signaling scaffold for SRC, AKT1 and INSR. Involved in regulation of inhibitory signaling of natural killer cells by recruiting PTPN6 and PTPN11 to KIR2DL1. Involved in IL8-mediated granule release in neutrophils. Involved in the internalization of the atypical chemokine receptor ACKR3.
Dual specificity mitogen-activated protein kinase kinase 4 (MAP2K4, UniProt P45985), EC 2.7.12.2. Dual specificity protein kinase which acts as an essential component of the MAP kinase signal transduction pathway. Essential component of the stress-activated protein kinase/c-Jun N-terminal kinase (SAP/JNK) signaling pathway. With MAP2K7/MKK7, is the one of the only known kinase to directly activate the stress-activated protein kinase/c-Jun N-terminal kinases MAPK8/JNK1, MAPK9/JNK2 and MAPK10/JNK3. MAP2K4/MKK4 and MAP2K7/MKK7 both activate the JNKs by phosphorylation, but they differ in their preference for the phosphorylation site in the Thr-Pro-Tyr motif. MAP2K4 shows preference for phosphorylation of the Tyr residue and MAP2K7/MKK7 for the Thr residue. The phosphorylation of the Thr residue by MAP2K7/MKK7 seems to be the prerequisite for JNK activation at least in response to proinflammatory cytokines, while other stimuli activate both MAP2K4/MKK4 and MAP2K7/MKK7 which synergistically phosphorylate JNKs. MAP2K4 is required for maintaining peripheral lymphoid homeostasis. The MKK/JNK signaling pathway is also involved in mitochondrial death signaling pathway, including the release cytochrome c, leading to apoptosis. Whereas MAP2K7/MKK7 exclusively activates JNKs, MAP2K4/MKK4 additionally activates the p38 MAPKs MAPK11, MAPK12, MAPK13 and MAPK14.
Mitogen-activated protein kinase kinase kinase 5 (MAP3K5, UniProt Q99683), EC 2.7.11.25. Component of a protein kinase signal transduction cascade. Phosphorylates and activates MAP2K4 and MAP2K6, which in turn activate the JNK and p38 MAP kinases, respectively. Overexpression induces apoptotic cell death